Pathway figure: Enzymatic Synthesis of TDP-deoxysugars
Paper: PMC2776076
